Organism: Homo sapiens
Source: HPA subcellular, reliability

Members (6779):
1. MSH3, MSH4, MSH5, MSI1, MSL2, MSL3, MSMO1, MST1, MST1R, MT-ND4, MT-ND4L, MT1E, MTBP, MTCH2, MTCL2, MTCL3, MTCP1, MTFMT, MTFP1, MTFR1L, MTHFR, MTHFSD, MTMR1, MTMR10, MTMR11, MTMR7, MTMR9, MTO1, MTPN, MTR, MTRFR, MTRR, MTSS1, MTTP, MTURN, MTX1, MTX3, MUC20, MUL1, MVB12B, MVD, MXD3, MXRA8, MYADM, MYBPH, MYBPHL, MYCBP, MYCBPAP, MYCN, MYEOV
2. MYH14, MYH15, MYL3, MYL4, MYLK3, MYLK4, MYMX, MYO15B, MYO16, MYO1A, MYO1D, MYO1E, MYO5A, MYO5B, MYO9A, MYOCD, MYOM2, MYOM3, MYORG, MYOZ2, MYPOP, MYRF, MYRFL, MYRIP, MYT1L, MZB1, Mgu, N4BP1, N4BP2, N4BP2L1, N4BP2L2, NAA35, NAALAD2, NAB1, NAB2, NACA, NACA2, NACAD, NACC2, NADK, NADSYN1, NAE1, NAGK, NAMPT, NANOS1, NANP, NAP1L5, NAPRT, NARS2, NAT14
3. NAT16, NAT8B, NAT8L, NAT9, NAV1, NAV3, NAXE, NBAS, NBEA, NBEAL1, NBPF3, NBPF4, NBPF6, NCBP3, NCEH1, NCK1, NCKAP1, NCKAP5, NCLN, NCOA4, NCOA7, NCOR1, NCSTN, NDN, NDOR1, NDRG2, NDRG3, NDST2, NDUFA10, NDUFA11, NDUFA12, NDUFA2, NDUFA5, NDUFA6, NDUFA7, NDUFA9, NDUFAF1, NDUFB4, NDUFB6, NDUFB9, NDUFC2, NDUFC2-KCTD14, NDUFS2, NDUFS8, NDUFV1, NDUFV2, NECAP1, NECAP2, NECTIN2, NEDD1
4. NEFH, NEFL, NEGR1, NEK10, NEK3, NEK5, NEK8, NELL2, NEMF, NEMP1, NEMP2, NEO1, NET1, NETO1, NETO2, NEURL2, NEUROG1, NEUROG3, NFAM1, NFATC2IP, NFE2, NFE2L1, NFE2L2, NFE2L3, NFIL3, NFKBIB, NFKBID, NFXL1, NGDN, NGEF, NGFR, NHERF1, NHLH1, NHLH2, NHLRC2, NHLRC4, NHSL1, NHSL2, NIBAN3, NICOL1, NIF3L1, NIM1K, NINJ2, NINL, NIPA2, NIPAL1, NIPAL3, NISCH, NIT1, NKAIN2
5. NKAPD1, NKD1, NKG7, NKIRAS1, NKIRAS2, NKX1-2, NKX2-4, NKX2-6, NKX2-8, NKX3-1, NKX3-2, NKX6-1, NLGN2, NLK, NLN, NLRP10, NLRP4, NMB, NME5, NME6, NME9, NMNAT2, NMRK1, NNMT, NNT, NOB1, NOD1, NOL12, NOP9, NOPCHAP1, NOS1AP, NOSTRIN, NOTCH1, NOTO, NOTUM, NOVA2, NOXA1, NOXRED1, NPAS1, NPAS2, NPAS4, NPDC1, NPEPL1, NPFFR2, NPHP3, NPHP4, NPIPA1, NPIPA2, NPIPA3, NPIPA5
6. NPIPA7, NPIPA8, NPIPA9, NPIPB11, NPIPB12, NPIPB13, NPIPB15, NPIPB2, NPIPB3, NPIPB4, NPIPB5, NPIPB6, NPIPB7, NPIPB8, NPIPB9, NPL, NPM2, NPM3, NPNT, NPPB, NPR1, NPR3, NPRL3, NPTN, NPTX1, NPTX2, NPTXR, NR1H3, NR2E1, NR2F1, NR2F2, NR6A1, NRAP, NRARP, NRAS, NRBF2, NRBP2, NRCAM, NRDC, NREP, NRG1, NRIP2, NRIP3, NRK, NRP2, NRSN1, NRSN2, NRTN, NSD3, NSFL1C
7. NSMAF, NSUN6, NSUN7, NT5C1B, NT5DC1, NT5DC3, NTAN1, NTF3, NTF4, NTN1, NTPCR, NTRK1, NUAK1, NUAK2, NUBP2, NUDCD3, NUDT10, NUDT14, NUDT17, NUDT19, NUDT2, NUDT3, NUDT4B, NUDT5, NUDT7, NUDT8, NUDT9, NUP188, NUP210L, NUP35, NUP37, NUP43, NUP54, NUP88, NUS1, NUSAP1, NUTM2A, NUTM2B, NUTM2D, NUTM2E, NUTM2F, NUTM2G, NWD1, NXN, NXNL2, NXPE3, NXPH3, NYAP1, NYAP2, NYNRIN
8. OAF, OAS2, OAZ1, OAZ2, OBI1, OBSCN, OBSL1, OCA2, OCC1, OCEL1, OCIAD1, OCM, OCM2, OCRL, ODAD2, ODAD3, ODC1, ODF1, ODF4, ODR4, OGDHL, OGFOD3, OGFR, OGFRL1, OLFM1, OLFML2A, OLFML2B, OLR1, OMA1, OMD, OPA3, OPHN1, OPLAH, OPRL1, OR10Q1, OR6B2, OR6B3, OR6C6, OR6P1, ORAI3, ORM1, ORM2, OSBP2, OSBPL11, OSBPL1A, OSBPL2, OSBPL7, OSBPL8, OSCAR, OSER1
9. OSGIN1, OSGIN2, OSMR, OSR2, OSTM1, OTOGL, OTOP2, OTP, OTUB1, OTUD1, OTUD3, OTUD5, OTUD6A, OTUD6B, OTUD7A, OTULIN, OTULINL, OTX1, OVOL1, OVOL2, OVOL3, OXLD1, OXNAD1, OXR1, OXSM, P2RX1, P2RX5, P2RX6, P3H1, P3H3, P3H4, P4HA3, PAAF1, PABIR2, PABPC1L, PABPC3, PACRGL, PACS1, PACS2, PACSIN1, PACSIN2, PADI1, PAFAH1B3, PAGE1, PAGE3, PAGE4, PAGE5, PAH, PAICS, PAIP2B
10. PAK3, PALM3, PALS1, PAM, PAM16, PANK3, PANK4, PAPOLB, PAPPA2, PAPSS1, PAPSS2, PAQR4, PAQR5, PAQR7, PARD6A, PARD6G, PARM1, PARP12, PARP6, PARP8, PARS2, PAXBP1, PAXIP1, PBDC1, PBK, PBLD, PBX3, PBX4, PCBD2, PCDH1, PCDH10, PCDH15, PCDH17, PCDH18, PCDH19, PCDH20, PCDH9, PCDHA1, PCDHA11, PCDHA12, PCDHA5, PCDHA6, PCDHAC1, PCDHAC2, PCDHB11, PCDHB12, PCDHB14, PCDHB16, PCDHB2, PCDHB4
11. PCDHB5, PCDHB6, PCDHGA10, PCDHGA2, PCDHGA6, PCDHGB1, PCDHGB3, PCDHGB4, PCDHGC3, PCDHGC5, PCED1A, PCED1B, PCID2, PCLO, PCMTD1, PCMTD2, PCNX1, PCNX2, PCNX3, PCNX4, PCOLCE, PCOLCE2, PCP2, PCP4, PCP4L1, PCSK1N, PCSK2, PCTP, PCYOX1L, PCYT1A, PCYT2, PDCD2, PDCD2L, PDCD4, PDCD5, PDCD6IP, PDCD7, PDCL, PDCL2, PDE1A, PDE1C, PDE3A, PDE3B, PDE4C, PDE4D, PDE5A, PDE7B, PDE8A, PDE8B, PDF
12. PDGFA, PDGFB, PDGFD, PDGFRA, PDGFRL, PDHA2, PDHX, PDIA5, PDK2, PDLIM5, PDP1, PDP2, PDPR, PDRG1, PDSS1, PDZD7, PDZD8, PDZK1, PDZK1IP1, PDZRN4, PEAR1, PEBP1, PECAM1, PEF1, PEG10, PEG3, PELI2, PELI3, PELO, PENK, PEPD, PET100, PEX11B, PEX3, PEX39, PEX6, PFAS, PFDN1, PFDN6, PFKFB4, PFKM, PFN1, PGAM1, PGAM2, PGAM4, PGAP2, PGAP3, PGBD1, PGBD2, PGBD4
13. PGC, PGCKA1, PGD, PGF, PGGT1B, PGK1, PGK2, PGLYRP1, PGLYRP2, PGLYRP4, PGM2, PGM2L1, PGM3, PGP, PGPEP1, PGPEP1L, PGRMC1, PGRMC2, PGS1, PHACTR2, PHACTR4, PHAF1, PHEX, PHF14, PHF20L1, PHF21A, PHF21B, PHF3, PHGR1, PHIP, PHKA1, PHKA2, PHKB, PHLDB1, PHLDB3, PHOSPHO1, PHOSPHO2, PHPT1, PHTF1, PHTF2, PHYHD1, PHYHIPL, PHYKPL, PI15, PI3, PI4K2A, PI4KA, PIANP, PID1, PIDD1
14. PIEZO2, PIGL, PIGO, PIGP, PIGQ, PIGU, PIGV, PIGW, PIGX, PIH1D1, PIH1D2, PIK3AP1, PIK3C2B, PIK3C2G, PIK3CA, PIK3CD, PIK3R1, PIK3R2, PIK3R3, PIK3R4, PIK3R6, PILRB, PIM2, PINLYP, PINX1, PIP4K2A, PIP5K1B, PIP5K1C, PITPNA, PITPNB, PITPNC1, PITPNM3, PIWIL3, PJA1, PKD2L1, PKD2L2, PKHD1L1, PKIG, PKLR, PKN1, PKN3, PKNOX1, PKP1, PLA2G3, PLA2G4C, PLA2G4D, PLA2G4E, PLA2G4F, PLA2R1, PLAAT1
15. PLAAT2, PLAAT3, PLAAT5, PLAC1, PLAC8, PLAC8L1, PLAGL2, PLAT, PLAU, PLCB1, PLCB2, PLCD1, PLCD3, PLCG1, PLCG2, PLCXD1, PLCXD2, PLCXD3, PLD1, PLD3, PLD5, PLEK, PLEKHA4, PLEKHA5, PLEKHA6, PLEKHG2, PLEKHG4, PLEKHG4B, PLEKHG5, PLEKHH1, PLEKHH2, PLEKHH3, PLEKHJ1, PLEKHM3, PLEKHO2, PLEKHS1, PLG, PLGLB1, PLK2, PLPP4, PLPP5, PLPP6, PLPP7, PLPPR3, PLPPR5, PLS1, PLS3, PLSCR4, PLVAP, PLXNA3
16. PLXNA4, PLXNC1, PMM2, PMS1, PNCK, PNMA5, PNMA6A, PNOC, PNPLA3, PNPLA5, PNPLA6, PNPLA8, PNPO, PNRC1, PODXL, PODXL2, POFUT1, POGLUT3, POLD4, POLDIP2, POLE3, POLR1D, POLR2J, POLR2J2, POLR2J3, POLR2M, POLR3B, POLR3F, POLR3K, POM121C, POMT2, POMZP3, POP4, POPDC3, PORCN, POSTN, POU1F1, POU2AF2, POU2F1, POU5F2, PPA2, PPAT, PPCDC, PPCS, PPDPF, PPFIBP2, PPIL3, PPIL6, PPIP5K2, PPM1B
17. PPM1E, PPM1F, PPM1J, PPM1L, PPM1M, PPOX, PPP1R11, PPP1R12B, PPP1R15B, PPP1R16A, PPP1R18, PPP1R1C, PPP1R2, PPP1R21, PPP1R27, PPP1R2B, PPP1R35, PPP1R37, PPP1R3B, PPP1R3C, PPP1R3D, PPP1R3E, PPP1R3F, PPP1R7, PPP1R9A, PPP2R1A, PPP2R1B, PPP2R2A, PPP2R2B, PPP2R2C, PPP2R2D, PPP2R3A, PPP2R5C, PPP3CC, PPP3R1, PPP3R2, PPP4R1, PPT2, PPTC7, PRAF2, PRAM1, PRAME, PRDM12, PRDM13, PRDM2, PRDM6, PRDX1, PREB, PRELID2, PRELID3B
18. PREX2, PRF1, PRICKLE2, PRICKLE4, PRIMA1, PRIMPOL, PRKAB1, PRKAB2, PRKACG, PRKAG1, PRKAG2, PRKAR1A, PRKAR2B, PRKCH, PRKCSH, PRKG1, PRMT9, PRNP, PROCA1, PRODH, PRODH2, PROM1, PROM2, PROSER1, PROSER3, PRPF18, PRPF39, PRPF40B, PRPS1, PRPS2, PRPSAP1, PRPSAP2, PRR11, PRR12, PRR14L, PRR15L, PRR16, PRR19, PRR22, PRR23A, PRR23C, PRR23E, PRR3, PRR32, PRR35, PRR36, PRR5L, PRR9, PRRC1, PRRC2B
19. PRRG1, PRRG2, PRRT3, PRRT4, PRRX2, PRSS1, PRSS2, PRSS21, PRSS27, PRSS3, PRSS55, PRTFDC1, PRTG, PRTN3, PRUNE2, PRX, PRXL2B, PSD2, PSD3, PSG11, PSKH2, PSMB10, PSMB8, PSMC3, PSMC6, PSMD1, PSMD11, PSMD12, PSMD13, PSMD2, PSMD4, PSMD5, PSMD7, PSMD8, PSME1, PSME2, PSMG2, PSMG4, PSPH, PSTK, PSTPIP2, PTAFR, PTAR1, PTBP2, PTBP3, PTCD1, PTCH1, PTCHD4, PTDSS1, PTER
20. PTF1A, PTGDR, PTGES3, PTGIS, PTGR2, PTGR3, PTMS, PTPDC1, PTPN12, PTPN13, PTPN18, PTPN21, PTPN4, PTPN5, PTPN9, PTPRA, PTPRB, PTPRCAP, PTPRD, PTPRE, PTPRF, PTPRG, PTPRH, PTPRJ, PTPRM, PTPRN2, PTPRQ, PTPRS, PTPRZ1, PTRHD1, PTS, PTTG2, PUDP, PURG, PUS10, PUS3, PUS7, PUS7L, PVALB, PWP1, PWWP3A, PXDC1, PXDNL, PXMP4, PXT1, PYCR2, PYGB, PYGO1, PYHIN1, PYROXD1
21. PYROXD2, PYURF, QDPR, QNG1, QPCT, QPRT, QRSL1, QSER1, QTRT1, QTRT2, R3HCC1, R3HCC1L, R3HDM1, R3HDM4, R3HDML, RAB11B, RAB11FIP5, RAB12, RAB15, RAB17, RAB27A, RAB27B, RAB29, RAB32, RAB3A, RAB3B, RAB3C, RAB3D, RAB3GAP1, RAB3IL1, RAB40B, RAB40C, RAB42, RAB44, RAB6C, RAB6D, RAB7A, RABGGTB, RABIF, RABL2A, RABL3, RAD1, RAD51AP1, RAD51AP2, RAD51B, RAD52, RAD54B, RAD54L2, RADIL, RAG1
22. RAG2, RAI2, RALGAPA1, RALGAPB, RAMACL, RAMP1, RAMP2, RANBP17, RAP1GAP, RAP1GAP2, RAPGEF4, RAPGEF6, RAPGEFL1, RAPH1, RAPSN, RARRES1, RARS2, RASA1, RASA2, RASA4, RASA4B, RASAL1, RASAL2, RASAL3, RASD1, RASD2, RASEF, RASGEF1A, RASGEF1B, RASGEF1C, RASGRF1, RASGRP3, RASL10B, RASL11A, RASL11B, RASSF10, RASSF4, RASSF6, RASSF8, RAVER2, RAX2, RBBP8NL, RBFA, RBFOX1, RBKS, RBM12B, RBM20, RBM23, RBM26, RBM27
23. RBM33, RBM4, RBM41, RBM42, RBM43, RBM46, RBM47, RBM4B, RBM6, RBMS2, RBMS3, RBMXL1, RBMY1A1, RBMY1B, RBMY1D, RBMY1E, RBMY1F, RBP1, RBP2, RBP5, RCAN1, RCAN2, RCAN3, RCBTB1, RCBTB2, RCL1, RCOR2, RCVRN, RDH8, REC8, REDIC1, REEP2, REG3A, REG3G, RELN, RERG, RERGL, RET, RETREG3, RETSAT, REV3L, REX1BD, REXO5, RFC5, RFESD, RFFL, RFK, RFLNA, RFLNB, RFNG
24. RFPL1, RFPL2, RFPL3, RFPL4A, RFPL4AL1, RFT1, RFTN2, RFX2, RFX3, RFX4, RFX7, RFX8, RGL1, RGL2, RGL3, RGL4, RGMA, RGMB, RGN, RGPD1, RGPD2, RGPD3, RGPD4, RGPD8, RGR, RGS14, RGS16, RGS17, RGS18, RGS4, RGS6, RGS8, RGS9BP, RHAG, RHBDD3, RHBDL1, RHBG, RHEBL1, RHOBTB1, RHOBTB2, RHOF, RHOH, RHOJ, RHOQ, RHOXF2, RHOXF2B, RHPN1, RIBC1, RIBC2, RIC8A
25. RICTOR, RIIAD1, RILPL1, RIMBP2, RIMKLB, RIMS2, RIMS3, RIMS4, RIN2, RING1, RINL, RINT1, RIOK2, RIOK3, RIPK1, RIPK4, RIPOR3, RLF, RLIG1, RNASE1, RNASEH1, RNASEH2C, RNF10, RNF112, RNF115, RNF121, RNF123, RNF126, RNF135, RNF138, RNF141, RNF144B, RNF145, RNF148, RNF149, RNF151, RNF157, RNF166, RNF167, RNF180, RNF181, RNF182, RNF19B, RNF207, RNF212B, RNF214, RNF215, RNF224, RNF25, RNF26
26. RNF31, RNF32, RNF39, RNF41, RNF44, RNFT1, RNFT2, RNGTT, RNPEP, RNPEPL1, RO60, ROBO2, ROBO3, ROBO4, ROM1, ROPN1, ROPN1B, RORB, ROS1, RP1, RP2, RPAIN, RPAP1, RPE, RPEL1, RPGRIP1, RPGRIP1L, RPIA, RPL10L, RPL12, RPL13A, RPL18A, RPL22L1, RPL23A, RPL26, RPL26L1, RPL30, RPL32, RPL35, RPL36AL, RPL37A, RPL3L, RPL7A, RPL7L1, RPLP2, RPP14, RPP25L, RPP30, RPP40, RPRD2
27. RPS10, RPS11, RPS13, RPS15, RPS17, RPS2, RPS27, RPS28, RPS6KL1, RPUSD1, RPUSD2, RPUSD3, RRAD, RRAGA, RRAGB, RRAGD, RRAS, RRP15, RSAD1, RSAD2, RSBN1, RSKR, RSPH10B, RSPH10B2, RSPH3, RSPH4A, RSPH9, RSPO1, RSRC1, RSRC2, RSRP1, RSU1, RTBDN, RTF1, RTKN, RTKN2, RTL1, RTL3, RTL4, RTL5, RTL6, RTN4R, RTN4RL1, RUBCN, RUBCNL, RUFY2, RUNDC1, RUNDC3B, RUSF1, RWDD2A
28. RWDD4, RXRG, RXYLT1, RYK, RYR1, RYR3, S100A10, S100A13, S100A14, S100A16, S100A2, S100A5, S100B, S100G, S100Z, SAC3D1, SACM1L, SALL1, SALL2, SAMD1, SAMD10, SAMD11, SAMD12, SAMD13, SAMD14, SAMD15, SAMD4A, SAMD8, SAMD9L, SAMSN1, SAMTOR, SANBR, SAP25, SAPCD1, SAR1B, SARDH, SASH1, SASH3, SASS6, SATL1, SAXO2, SAXO4, SAXO5, SBF2, SBK3, SBNO1, SBSN, SBSPON, SC5D, SCAF1
29. SCAMP4, SCAND1, SCAND3, SCARB1, SCARB2, SCARF1, SCARF2, SCCPDH, SCFD2, SCG2, SCGB2A1, SCHIP1, SCIN, SCLT1, SCML1, SCML2, SCML4, SCN10A, SCN3B, SCN7A, SCN8A, SCN9A, SCNM1, SCNN1G, SCOC, SCPEP1, SCRN1, SCRN3, SCRT2, SDAD1, SDC1, SDC3, SDC4, SDF2, SDHAF2, SDHAF3, SDHAF4, SDK1, SDR39U1, SDS, SDSL, SEC11A, SEC11C, SEC14L4, SEC14L6, SEC16B, SEC22A, SEC22C, SEC24A, SEC24B
30. SEC24D, SEC62, SECISBP2L, SELENOH, SELENOK, SELENOM, SELPLG, SEM1, SEMA3A, SEMA3C, SEMA3D, SEMA3E, SEMA4B, SEMA4D, SEMA6A, SEMA6D, SENP8, SEPHS2, SEPSECS, SEPTIN1, SEPTIN11, SEPTIN2, SEPTIN3, SEPTIN5, SEPTIN6, SEPTIN8, SERF1A, SERF2, SERINC1, SERINC2, SERP1, SERP2, SERPINA10, SERPINB13, SERPINB6, SERPINB7, SERPINB8, SERPINB9, SERPIND1, SERPINE2, SERPINF2, SERTAD1, SERTAD3, SESN2, SESN3, SETD2, SETD3, SETD4, SETD9, SETDB2
31. SEZ6L, SF3B4, SFRP2, SFSWAP, SFT2D1, SFXN2, SFXN4, SFXN5, SGCB, SGCE, SGIP1, SGK3, SGMS1, SGO1, SGSM2, SGTB, SH2B1, SH2B2, SH2B3, SH2D1A, SH2D3A, SH2D5, SH2D7, SH3BGR, SH3BGRL3, SH3BP2, SH3BP5L, SH3D21, SH3GL2, SH3GL3, SH3PXD2A, SH3PXD2B, SH3TC1, SH3TC2, SH3YL1, SHANK2, SHANK3, SHARPIN, SHC2, SHC4, SHCBP1, SHE, SHF, SHISA2, SHISA3, SHISA6, SHISA7, SHISA9, SHISAL1, SHKBP1
32. SHLD1, SHLD3, SHOC1, SHOC2, SHPK, SHPRH, SHROOM1, SHROOM2, SHROOM4, SHTN1, SIGIRR, SIGLEC15, SIGLEC6, SIGLEC7, SIK1, SIK2, SIKE1, SIM1, SIN3B, SINHCAF, SIPA1, SIPA1L2, SIRPB2, SIX3, SIX4, SIX6, SIX6OS1, SKAP1, SKIC2, SKIDA1, SKOR1, SKP1, SLA, SLA2, SLAMF6, SLAMF7, SLC10A3, SLC10A5, SLC11A1, SLC12A1, SLC12A2, SLC12A4, SLC12A6, SLC12A8, SLC13A5, SLC15A1, SLC16A14, SLC16A2, SLC16A4, SLC16A6
33. SLC16A8, SLC16A9, SLC17A8, SLC17A9, SLC18A2, SLC18B1, SLC19A1, SLC19A2, SLC19A3, SLC1A3, SLC22A14, SLC22A16, SLC22A23, SLC22A3, SLC22A5, SLC23A3, SLC24A4, SLC25A14, SLC25A16, SLC25A18, SLC25A20, SLC25A30, SLC25A32, SLC25A34, SLC25A35, SLC25A36, SLC25A37, SLC25A43, SLC25A44, SLC25A45, SLC25A48, SLC25A51, SLC25A52, SLC25A6, SLC26A1, SLC26A2, SLC26A3, SLC26A8, SLC27A1, SLC27A3, SLC27A4, SLC27A6, SLC28A1, SLC29A4, SLC2A13, SLC2A4RG, SLC2A8, SLC30A2, SLC30A3, SLC31A2
34. SLC33A1, SLC34A1, SLC35A5, SLC35B2, SLC35D3, SLC35E2B, SLC35E4, SLC35F1, SLC35F2, SLC35F3, SLC35F6, SLC36A4, SLC37A4, SLC38A3, SLC38A5, SLC38A6, SLC38A7, SLC39A10, SLC39A11, SLC39A14, SLC39A2, SLC39A3, SLC39A5, SLC39A9, SLC3A1, SLC3A2, SLC40A1, SLC41A1, SLC43A1, SLC43A3, SLC44A2, SLC44A5, SLC45A3, SLC45A4, SLC46A3, SLC4A3, SLC4A4, SLC4A8, SLC4A9, SLC51B, SLC5A1, SLC5A11, SLC5A6, SLC5A7, SLC5A9, SLC66A2, SLC66A3, SLC67A1, SLC6A12, SLC6A14
35. SLC6A15, SLC6A16, SLC6A17, SLC6A2, SLC6A3, SLC6A6, SLC6A7, SLC6A9, SLC7A11, SLC7A14, SLC7A4, SLC7A6OS, SLC9A4, SLC9A5, SLCO4C1, SLF1, SLF2, SLFN13, SLFN5, SLFNL1, SLIT1, SLITRK3, SLITRK5, SLK, SLMAP, SLN, SLPI, SLX4IP, SMAD6, SMAP, SMAP1, SMCO1, SMCO3, SMG8, SMG9, SMIM11, SMIM12, SMIM13, SMIM17, SMIM19, SMIM20, SMIM22, SMIM24, SMIM26, SMIM3, SMIM5, SMIM7, SMIM8, SMKR1, SMPD2
36. SMPD4, SMPDL3A, SMPDL3B, SMPX, SMS, SMTNL2, SMU1, SMURF1, SMYD2, SMYD3, SMYD4, SMYD5, SNAI3, SNAP25, SNAP47, SNAP91, SNAPC4, SNAPIN, SNORC, SNRK, SNRNP27, SNRPG, SNRPN, SNTB2, SNX11, SNX15, SNX18, SNX19, SNX21, SNX22, SNX24, SNX29, SNX30, SNX31, SNX32, SNX7, SOBP, SOCS2, SOCS3, SOCS4, SOCS5, SOCS6, SOCS7, SOHLH1, SORCS1, SORCS2, SORD, SOS1, SOS2, SOWAHB
37. SOWAHC, SOX15, SOX17, SOX18, SOX21, SOX7, SP140, SP140L, SP5, SP8, SP9, SPA17, SPACA3, SPACA7, SPACDR, SPAG11A, SPAG11B, SPAG16, SPAG17, SPANXA1, SPANXC, SPANXD, SPARC, SPATA1, SPATA12, SPATA2, SPATA20, SPATA21, SPATA25, SPATA2L, SPATA31A1, SPATA31A3, SPATA31A5, SPATA31A6, SPATA31A7, SPATA31F1, SPATA31G1, SPATA31H1, SPATA33, SPATA6, SPATA9, SPATC1L, SPATS1, SPCS1, SPCS2, SPDEF, SPDL1, SPEG, SPEM1, SPEM2
38. SPIN2A, SPIN2B, SPIN3, SPIN4, SPINDOC, SPINK13, SPINK4, SPINK9, SPIRE1, SPIRE2, SPMAP2, SPMAP2L, SPMIP10, SPMIP2, SPMIP3, SPMIP7, SPN, SPNS1, SPO16, SPOCD1, SPOCK1, SPON1, SPON2, SPOPL, SPPL2B, SPRED3, SPRR4, SPRY1, SPRY3, SPRY4, SPRYD3, SPRYD4, SPRYD7, SPSB3, SPSB4, SPTAN1, SPTB, SPTBN4, SPTLC2, SPTLC3, SPZ1, SRARP, SRBD1, SRCIN1, SRD5A3, SREK1IP1, SRFBP1, SRGAP1, SRGAP2B, SRGAP2C
39. SRGAP3, SRI, SRM, SRMS, SRP14, SRP54, SRPRB, SRR, SRRD, SRRM3, SRRM5, SRSF1, SRSF2, SS18, SS18L2, SSB, SSBP3, SSBP4, SSC5D, SSH3, SSNA1, SSPN, SSRP1, SSTR3, SSU72, SSX1, SSX2, SSX3, SSX4, SSX5, SSX7, ST14, ST3GAL5, ST6GAL2, ST6GALNAC1, ST6GALNAC3, ST6GALNAC4, ST6GALNAC5, ST6GALNAC6, ST7L, ST8SIA5, ST8SIA6, STAB1, STAC2, STAMBPL1, STARD13, STARD3, STARD4, STARD5, STARD7
40. STBD1, STC2, STEAP3, STEAP4, STIMATE, STIP1, STK11, STK16, STK3, STK32A, STK32B, STK33, STMN1, STMN2, STMND1, STMP1, STON2, STOX2, STPG1, STPG2, STPG4, STRA8, STRIP2, STRN, STRN3, STRN4, STUM, STX19, STX1A, STX2, STX4, STX8, STXBP1, STXBP3, STXBP4, STYK1, STYX, STYXL2, SUCLG1, SUCLG2, SUCO, SUGCT, SUGP1, SULT1B1, SULT1C3, SULT1C4, SUN3, SUPT20H, SUPT4H1, SUPT6H
41. SURF2, SUSD1, SUSD2, SUSD4, SUSD6, SV2A, SVBP, SWSAP1, SWT1, SYCE1, SYCE1L, SYCE3, SYCP1, SYCP2, SYDE1, SYDE2, SYK, SYN2, SYNC, SYNCRIP, SYNE2, SYNGAP1, SYNGR2, SYNGR3, SYNGR4, SYNJ1, SYNJ2, SYNJ2BP, SYNPO, SYNPR, SYNRG, SYPL2, SYT10, SYT15, SYT15B, SYT16, SYT17, SYT4, SYT6, SYT8, SYTL2, SYTL3, SYTL4, SYTL5, SZRD1, SZT2, TAB3, TAC3, TACC1, TACC3
42. TACR1, TADA2A, TADA2B, TAF7, TAF7L, TAF9B, TAGAP, TAGLN, TAGLN2, TAL2, TALDO1, TAMALIN, TAMM41, TANC2, TANGO6, TAOK1, TAOK2, TAP1, TAPBP, TARBP1, TARS1, TARS2, TARS3, TAS2R10, TAS2R5, TASP1, TATDN2, TATDN3, TAX1BP1, TBC1D10C, TBC1D12, TBC1D13, TBC1D16, TBC1D19, TBC1D2, TBC1D21, TBC1D22A, TBC1D28, TBC1D32, TBC1D3G, TBC1D3H, TBC1D8, TBC1D8B, TBC1D9, TBC1D9B, TBCK, TBKBP1, TBL1X, TBL1XR1, TBX1
43. TBX10, TBX15, TBX19, TBX2, TBX20, TBX4, TBX5, TBX6, TBXAS1, TC2N, TCAF1, TCEA3, TCEAL2, TCEAL5, TCEAL8, TCEAL9, TCEANC, TCEANC2, TCERG1L, TCF19, TCF23, TCF7L2, TCHHL1, TCHP, TCIM, TCIRG1, TCL1B, TCN2, TCP11L1, TCTA, TCTE1, TCTN1, TCTN2, TCTN3, TDO2, TDRD10, TDRD6, TDRKH, TECPR2, TEDC2, TEKTIP1, TENM1, TENM2, TENM3, TENT2, TENT5A, TEP1, TERB1, TERF1, TERF2IP
44. TESMIN, TET2, TET3, TEX10, TEX12, TEX13C, TEX14, TEX15, TEX2, TEX26, TEX36, TEX38, TEX52, TEX55, TEX9, TFAP2B, TFAP4, TFCP2L1, TFDP1, TFE3, TFF3, TFG, TFIP11, TFR2, TGDS, TGFA, TGFB1, TGFB2, TGFBR3, TGFBR3L, TGFBRAP1, TGIF2LX, TGM1, TGM2, TH, THADA, THAP10, THAP12, THAP2, THAP3, THAP6, THAP9, THBD, THBS1, THBS2, THBS3, THBS4, THEM6, THEMIS, THEMIS2
45. THNSL1, THOC2, THRSP, THSD7B, THUMPD1, THY1, TIFA, TIGD1, TIGD2, TIGD3, TIGD4, TIGD6, TIMD4, TIMM17B, TIMP1, TIMP3, TIPARP, TIPRL, TIRAP, TKFC, TLCD2, TLCD4, TLCD5, TLE5, TLL1, TLNRD1, TLR10, TLR4, TLR5, TLR6, TLX2, TM2D1, TM2D2, TM2D3, TM4SF18, TM4SF4, TM9SF1, TM9SF3, TMA7, TMC4, TMC5, TMC7, TMCC3, TMCO3, TMCO4, TMCO5A, TMCO6, TMED8, TMEM101, TMEM102
46. TMEM104, TMEM108, TMEM109, TMEM116, TMEM120B, TMEM121, TMEM121B, TMEM123, TMEM125, TMEM126A, TMEM131L, TMEM132A, TMEM132C, TMEM132E, TMEM138, TMEM139, TMEM143, TMEM144, TMEM145, TMEM14A, TMEM151A, TMEM154, TMEM161A, TMEM164, TMEM167A, TMEM168, TMEM169, TMEM17, TMEM170B, TMEM175, TMEM176A, TMEM176B, TMEM177, TMEM178A, TMEM178B, TMEM18, TMEM181, TMEM182, TMEM183A, TMEM184B, TMEM184C, TMEM185A, TMEM185B, TMEM186, TMEM187, TMEM198, TMEM200C, TMEM205, TMEM209, TMEM212
47. TMEM215, TMEM217, TMEM218, TMEM221, TMEM222, TMEM223, TMEM229A, TMEM230, TMEM231, TMEM233, TMEM234, TMEM237, TMEM241, TMEM245, TMEM248, TMEM25, TMEM252, TMEM254, TMEM255B, TMEM256, TMEM258, TMEM259, TMEM263, TMEM267, TMEM268, TMEM270, TMEM31, TMEM35B, TMEM37, TMEM38A, TMEM39A, TMEM39B, TMEM40, TMEM41A, TMEM41B, TMEM44, TMEM45A, TMEM45B, TMEM47, TMEM50A, TMEM50B, TMEM51, TMEM52, TMEM52B, TMEM53, TMEM54, TMEM61, TMEM62, TMEM63C, TMEM68
48. TMEM69, TMEM74, TMEM74B, TMEM79, TMEM80, TMEM81, TMEM86A, TMEM87B, TMEM89, TMEM8B, TMEM9, TMOD2, TMOD3, TMPPE, TMPRSS11E, TMPRSS13, TMPRSS15, TMPRSS5, TMSB4X, TMT1B, TMTC1, TMTC2, TMTC4, TMUB1, TMUB2, TMX2, TMX4, TNFAIP1, TNFAIP2, TNFAIP3, TNFAIP8L2, TNFRSF10D, TNFRSF11B, TNFRSF12A, TNFRSF17, TNFRSF19, TNFRSF25, TNFRSF9, TNFSF12, TNFSF14, TNFSF15, TNFSF4, TNFSF9, TNIP3, TNK1, TNKS, TNKS1BP1, TNKS2, TNNC1, TNNC2
49. TNNI2, TNNI3, TNNT1, TNPO2, TNRC6A, TNRC6C, TOB1, TOB2, TOGARAM2, TOLLIP, TOM1L2, TOP3B, TOP6BL, TOPAZ1, TOR4A, TOX, TOX4, TP53I11, TP53TG3E, TPBG, TPCN2, TPD52, TPD52L1, TPD52L2, TPH1, TPI1, TPK1, TPM1, TPM3, TPM4, TPPP2, TPRA1, TPRG1L, TPRN, TPSAB1, TPTE, TPTE2, TRABD, TRADD, TRAF1, TRAF3IP1, TRAF3IP2, TRAFD1, TRAK1, TRAK2, TRAM2, TRANK1, TRAPPC13, TRAPPC2, TRAPPC2B
50. TRAPPC3, TRAPPC3L, TRAPPC4, TRAPPC5, TRAPPC6B, TRAPPC8, TRAPPC9, TRDN, TREM1, TREML4, TRIAP1, TRIB1, TRIB2, TRIM15, TRIM17, TRIM21, TRIM25, TRIM27, TRIM29, TRIM3, TRIM32, TRIM33, TRIM34, TRIM35, TRIM38, TRIM40, TRIM44, TRIM46, TRIM49D2, TRIM50, TRIM51, TRIM51G, TRIM52, TRIM54, TRIM55, TRIM61, TRIM62, TRIM7, TRIM71, TRIM72, TRIM74, TRIML2, TRIO, TRIP12, TRIP13, TRIR, TRMO, TRMT1, TRMT10B, TRMT11
51. TRMT112, TRMT12, TRMT13, TRMT1L, TRMT2A, TRMT2B, TRMT44, TRMT5, TRMT61A, TRMT9B, TRNAU1AP, TRO, TRPC1, TRPM7, TRPT1, TRPV3, TRUB1, TSACC, TSC22D1, TSC22D2, TSC22D3, TSC22D4, TSEN15, TSEN54, TSGA10IP, TSGA13, TSHZ1, TSHZ2, TSKU, TSNARE1, TSNAXIP1, TSPAN1, TSPAN11, TSPAN12, TSPAN15, TSPAN16, TSPAN3, TSPAN31, TSPAN32, TSPAN33, TSPAN5, TSPAN6, TSPAN8, TSPAN9, TSPY1, TSPY10, TSPY2, TSPY3, TSPY4, TSPY8
52. TSPY9, TSPYL5, TSPYL6, TSR1, TSR2, TSR3, TSSC4, TSSK1B, TSSK3, TSTD1, TSTD2, TTC12, TTC13, TTC14, TTC21A, TTC21B, TTC23, TTC24, TTC27, TTC28, TTC3, TTC31, TTC32, TTC33, TTC38, TTC39B, TTC39C, TTC6, TTC8, TTC9, TTC9B, TTC9C, TTI1, TTI2, TTK, TTL, TTLL13, TTLL2, TTLL5, TTLL9, TTPAL, TTR, TTYH1, TUB, TUBD1, TUBG1, TUFT1, TULP2, TULP4, TUSC1
53. TUSC2, TVP23A, TXLNA, TXLNG, TXNDC15, TXNDC16, TXNDC5, TXNIP, TXNRD2, TYK2, TYMP, TYRP1, TYW1, TYW1B, TYW3, TYW5, U2AF1L4, UAP1L1, UBA3, UBA52, UBA7, UBAC2, UBALD1, UBAP2, UBAP2L, UBASH3B, UBE2A, UBE2B, UBE2D1, UBE2D2, UBE2D3, UBE2D4, UBE2E2, UBE2F, UBE2G1, UBE2H, UBE2K, UBE2L5, UBE2L6, UBE2NL, UBE2Q1, UBE2R2, UBE2S, UBE2T, UBE2W, UBE3A, UBE3B, UBE3C, UBE3D, UBE4A
54. UBFD1, UBIAD1, UBL3, UBL7, UBOX5, UBR1, UBR2, UBR3, UBR7, UBTD1, UBXN11, UBXN2A, UBXN2B, UBXN6, UCHL3, UCK1, UCK2, UCKL1, UCN, UCN2, UCP3, UEVLD, UFC1, UFD1, UFSP2, UGP2, UGT3A1, UGT3A2, UGT8, ULBP3, ULK1, ULK3, ULK4, UMAD1, UMPS, UNC13B, UNC13C, UNC45B, UNC5A, UNC79, UNC80, UNC93B1, UNCX, UPP2, UQCC1, UQCC3, UQCC5, UQCC6, UQCRFS1, URM1
55. USH1G, USH2A, USHBP1, USP12, USP13, USP16, USP20, USP22, USP27X, USP31, USP34, USP35, USP37, USP38, USP40, USP42, USP43, USP44, USP46, USP47, USP5, USP51, USP53, USP54, USP8, UTP14C, UTP15, UTP23, UTY, UXT, VAMP4, VAMP5, VAMP8, VANGL1, VARS2, VASH1, VASN, VAT1L, VAV1, VAV2, VAX1, VAX2, VCAM1, VCAN, VCF1, VENTX, VEPH1, VGLL3, VGLL4, VILL
56. VIP, VIPR2, VMP1, VNN1, VPS11, VPS13B, VPS13D, VPS26C, VPS33A, VPS35, VPS35L, VPS37A, VPS37D, VPS45, VPS4B, VPS50, VPS51, VPS9D1, VRK3, VRTN, VSIG1, VSIG10, VSIG10L, VSIG2, VSNL1, VSTM1, VSTM4, VSX1, VTCN1, VTI1A, VWA3B, VWA5B1, VWA5B2, VWA7, VWA8, VWDE, VXN, WAS, WASF2, WASH6P, WASHC3, WASHC5, WASL, WBP1, WBP1L, WDCP, WDFY3, WDFY4, WDPCP, WDR12
57. WDR17, WDR25, WDR31, WDR37, WDR38, WDR41, WDR47, WDR53, WDR59, WDR62, WDR7, WDR70, WDR72, WDR76, WDR81, WDR82, WDR83, WDR83OS, WDR88, WDR89, WDR93, WDSUB1, WEE1, WFDC10B, WIPF1, WIPI2, WLS, WNK2, WNK3, WNT10B, WNT2, WNT2B, WNT3, WNT3A, WNT4, WNT5B, WNT9B, WRAP73, WRNIP1, WSB1, WSCD1, WWC1, WWC2, WWC3, WWOX, WWP1, XAGE1B, XAGE2, XAGE3, XAGE5
58. XIRP1, XIRP2, XK, XKR4, XKR6, XKR8, XKR9, XPNPEP2, XRCC2, XYLB, XYLT1, YAE1, YBEY, YDJC, YEATS2, YEATS4, YIPF2, YIPF6, YJEFN3, YJU2B, YKT6, YPEL5, YRDC, YTHDC1, YTHDC2, YY1AP1, YY2, ZAR1L, ZBBX, ZBED1, ZBED2, ZBED3, ZBED5, ZBTB2, ZBTB22, ZBTB24, ZBTB3, ZBTB37, ZBTB39, ZBTB40, ZBTB41, ZBTB43, ZBTB44, ZBTB46, ZBTB47, ZBTB49, ZBTB5, ZBTB6, ZBTB7A, ZBTB8A
59. ZBTB8OS, ZBTB9, ZC2HC1A, ZC2HC1C, ZC3H10, ZC3H11A, ZC3H11B, ZC3H11C, ZC3H12B, ZC3H12C, ZC3H3, ZC3H6, ZC4H2, ZCCHC10, ZCCHC12, ZCCHC18, ZCCHC2, ZCCHC24, ZCCHC3, ZCCHC4, ZCWPW1, ZCWPW2, ZDBF2, ZDHHC1, ZDHHC12, ZDHHC13, ZDHHC15, ZDHHC18, ZDHHC21, ZDHHC23, ZDHHC24, ZDHHC3, ZDHHC5, ZDHHC8, ZER1, ZFAND1, ZFAND2B, ZFAND3, ZFAND4, ZFAND5, ZFAND6, ZFAT, ZFC3H1, ZFHX2, ZFHX4, ZFP1, ZFP14, ZFP28, ZFP3, ZFP30
60. ZFP36, ZFP37, ZFP41, ZFP62, ZFP64, ZFP69, ZFP69B, ZFP82, ZFPM1, ZFR, ZFR2, ZFTA, ZFTRAF1, ZFX, ZFY, ZFYVE27, ZFYVE28, ZG16, ZG16B, ZGLP1, ZGRF1, ZIC4, ZIK1, ZIM2, ZKSCAN1, ZKSCAN2, ZKSCAN5, ZKSCAN8, ZMAT1, ZMAT2, ZMAT4, ZMYM1, ZMYM2, ZMYM4, ZMYM5, ZMYND10, ZMYND12, ZMYND15, ZMYND19, ZNF10, ZNF106, ZNF114, ZNF117, ZNF121, ZNF124, ZNF132, ZNF133, ZNF135, ZNF136, ZNF14
61. ZNF140, ZNF142, ZNF154, ZNF155, ZNF160, ZNF165, ZNF169, ZNF18, ZNF180, ZNF181, ZNF182, ZNF189, ZNF19, ZNF195, ZNF197, ZNF2, ZNF20, ZNF200, ZNF202, ZNF205, ZNF211, ZNF213, ZNF214, ZNF215, ZNF221, ZNF222, ZNF223, ZNF225, ZNF226, ZNF227, ZNF23, ZNF230, ZNF233, ZNF234, ZNF235, ZNF236, ZNF248, ZNF25, ZNF250, ZNF251, ZNF26, ZNF264, ZNF267, ZNF268, ZNF273, ZNF274, ZNF275, ZNF276, ZNF277, ZNF280A
62. ZNF280B, ZNF280C, ZNF280D, ZNF282, ZNF283, ZNF286A, ZNF287, ZNF292, ZNF296, ZNF3, ZNF30, ZNF302, ZNF304, ZNF319, ZNF32, ZNF320, ZNF324, ZNF324B, ZNF326, ZNF329, ZNF331, ZNF333, ZNF334, ZNF337, ZNF33A, ZNF33B, ZNF341, ZNF343, ZNF347, ZNF35, ZNF354B, ZNF358, ZNF362, ZNF365, ZNF37A, ZNF382, ZNF384, ZNF397, ZNF398, ZNF407, ZNF408, ZNF41, ZNF414, ZNF415, ZNF416, ZNF417, ZNF419, ZNF420, ZNF426, ZNF428
63. ZNF429, ZNF433, ZNF44, ZNF440, ZNF441, ZNF442, ZNF443, ZNF445, ZNF449, ZNF451, ZNF460, ZNF461, ZNF467, ZNF469, ZNF474, ZNF48, ZNF483, ZNF484, ZNF487, ZNF496, ZNF497, ZNF501, ZNF503, ZNF507, ZNF510, ZNF511, ZNF512, ZNF514, ZNF516, ZNF518A, ZNF518B, ZNF519, ZNF524, ZNF526, ZNF527, ZNF528, ZNF529, ZNF530, ZNF532, ZNF536, ZNF541, ZNF543, ZNF544, ZNF546, ZNF548, ZNF549, ZNF550, ZNF551, ZNF556, ZNF557
64. ZNF561, ZNF562, ZNF563, ZNF564, ZNF565, ZNF566, ZNF567, ZNF568, ZNF569, ZNF57, ZNF570, ZNF571, ZNF572, ZNF573, ZNF574, ZNF575, ZNF576, ZNF579, ZNF580, ZNF581, ZNF582, ZNF583, ZNF584, ZNF585B, ZNF586, ZNF587, ZNF592, ZNF596, ZNF597, ZNF598, ZNF599, ZNF605, ZNF607, ZNF608, ZNF610, ZNF613, ZNF614, ZNF615, ZNF616, ZNF618, ZNF619, ZNF620, ZNF623, ZNF624, ZNF625, ZNF626, ZNF627, ZNF628, ZNF630, ZNF638
65. ZNF646, ZNF652, ZNF654, ZNF658, ZNF662, ZNF664, ZNF665, ZNF667, ZNF668, ZNF670, ZNF677, ZNF678, ZNF680, ZNF684, ZNF688, ZNF689, ZNF691, ZNF695, ZNF696, ZNF697, ZNF7, ZNF70, ZNF701, ZNF704, ZNF706, ZNF707, ZNF709, ZNF71, ZNF710, ZNF711, ZNF713, ZNF717, ZNF721, ZNF728, ZNF740, ZNF747, ZNF749, ZNF75A, ZNF75D, ZNF76, ZNF764, ZNF768, ZNF77, ZNF770, ZNF772, ZNF773, ZNF776, ZNF777, ZNF780A, ZNF780B
66. ZNF782, ZNF783, ZNF784, ZNF785, ZNF786, ZNF787, ZNF79, ZNF790, ZNF791, ZNF792, ZNF793, ZNF799, ZNF8, ZNF80, ZNF804A, ZNF805, ZNF813, ZNF816, ZNF827, ZNF829, ZNF83, ZNF835, ZNF837, ZNF839, ZNF84, ZNF843, ZNF846, ZNF850, ZNF852, ZNF853, ZNF860, ZNF862, ZNF865, ZNF875, ZNF878, ZNF879, ZNF880, ZNF891, ZNF90, ZNF92, ZNFX1, ZNG1A, ZNG1B, ZNG1C, ZNG1E, ZNG1F, ZNHIT1, ZNHIT3, ZNHIT6, ZNRD2
67. ZNRF1, ZPLD1, ZPR1, ZSCAN1, ZSCAN10, ZSCAN12, ZSCAN16, ZSCAN18, ZSCAN2, ZSCAN20, ZSCAN21, ZSCAN25, ZSCAN29, ZSCAN30, ZSCAN31, ZSCAN32, ZSCAN9, ZSWIM1, ZSWIM3, ZSWIM5, ZSWIM6, ZSWIM8, ZSWIM9, ZXDA, ZXDB, ZXDC, ZYG11A, ZYG11B, ZZEF1

Category: Approved (part 2 of 2)